Members of one enzyme class:

- Linked to the hydrolysis of a nucleoside triphosphate

These make up enzyme class EC 7.5.-.-: Translocases > Catalysing the translocation carbohydrates and their derivatives.
